A glycan

[Properties]
* Composition: (Cm)1 (EtnP)1 (GalN)1 (Glc)2 (GlcNAc)1 (Kdo)3 (LAla)1 (Lgro-manHep)2 (P)3

The glycan described above: (Cm)1 (EtnP)1 (GalN)1 (Glc)2 (GlcNAc)1 (Kdo)3 (LAla)1 (Lgro-manHep)2 (P)3
KEGG glycan G12884

[Comment]
* Cm:carbamoyl

[Cross-references]
* GlyTouCan: G22355BV
* JCGGDB: JCGG-STR016135

[References]
* Zdorovenko EL et al. Structure of the core oligosaccharide of a rough-type lipopolysaccharide of Pseudomonas syringae pv. phaseolicola. Eur J Biochem 271:4968-77 (2004) PMID:15606785
